Pathway figure: Schematic depiction of the mechanism of PD‐1 regulating GZMB expression, as previously described [33, 34]
Paper: T Cell Exhaustion and Function State Correlated With Outcomes in Patients With Intra‐Abdominal Candidiasis. Yawen Xie, et al. Mycoses. 2025 Sep 17;68(9). PMC12441659, F5
Automatic matches of the figure's words to Homo sapiens gene names (unchecked): PDCD1, RPL17, CD274, PIK3CA, PIK3CB, PIK3CD, PIK3CG, PIK3R3, PIK3R4, PIK3R5, PIK3R6, PIK3R1, PIK3R2, PTPN11, AKT1, AKT2, AKT3, MTOR

Caption: Schematic depiction of the mechanism of PD‐1 regulating GZMB expression, as previously described [33, 34]. PD‐1 recruited SHP‐2 through ITSM to inhibit the PI3K/AKT/mTOR signalling pathway, which dephosphorylates FoxO1 and promotes its nuclear translocation, leading to a decrease in GZMB level. ITSM, immunoreceptor tyrosine‐based switch motif; mTOR, mammalian target of rapamycin; PD‐1, Programmed Death‐1; PD‐L1, Programmed Cell Death 1 Ligand 1; PI3K, phosphatidylinositol 3‐kinase; SHP‐2, Src homology region 2 domain‐containing phosphatase‐2
